Relations of Homo sapiens FCER1G in Comparative Toxicogenomics Database, through Pathway Commons
This database curates links between chemicals and genes. Its gene-to-gene pairs are inferred by rule, often only because both genes are linked to the same chemical, so the cited papers may not show a direct effect.

FCER1G is affected by 5-aza-2'-deoxycytidine [PMID 19194470]; Arsenic Trioxide [PMID 28786057]; Citalopram [PMID 30592962]; Citalopram analog [PMID 30592962]; acetylsalicylic acid [PMID 15928584]; all-trans-retinoic acid [PMID 15498508, 17218384, 33167477]; aristolochic acid A [PMID 33212167]; bis(2-ethylhexyl) phthalate [PMID 28412506]; bisphenol A [PMID 31601247]; calcitriol [PMID 26485663]; fenbuconazole [PMID 15942997]; fulvestrant [PMID 31601247]; lipopolysaccharide [PMID 27339419, 31059760]; methotrexate [PMID 17400583]; nickel atom [PMID 24768652, 25583101]; nilotinib [PMID 28786057]; ozone [PMID 35430440]; paracetamol [PMID 31059760]; quercetin [PMID 21632981]; sodium arsenite [PMID 25879800]; tamibarotene [PMID 15498508]; testosterone enanthate [PMID 17440010]; valproic acid [PMID 29154799].
FCER1G is in a complex with SYK.